A mathematical model

Component x
  values: mu2 = 0.03, c = 0.02, p1 = 0.1245, g1 = 2e-07, s1 = 0, x = 1
  d(x)/dtau = c * y - mu2 * x + p1 * x * z / (g1 + z) + s1
Component y
  values: y = 1, r2 = 0.18, a = 1, b = 1e-09, g2 = 100000
  d(y)/dtau = r2 * y * (1 - b * y) - a * x * y / (g2 + y)
Component z
  values: z = 1, mu3 = 10, p2 = 5, g3 = 1000, s2 = 0
  d(z)/dtau = p2 * x * y / (g3 + y) - mu3 * z + s2

This is Modelling Immunotherapy of the Tumour-Immune Interaction (CellML model, repository biosimulations/biosimulations-physiome).

Publication: PMID 9785481

This model has been recoded using the nondimensionalized equations. This was suggested by the author to help with solving the problem, due to its very stiff nature. Some but not all output from the paper can be reproduced by this model. Values of s1 and s2 have been set to zero to represent a non-treatment situation. A value of 0.02 has been given to the variable c, which defines the antigenicity of the tumour, to represent the middle of the range given for this parameter. The model may be re-parameterised to give other relevant outputs, for example, if s1 is greater than 0 while s2 equals 0, the model can simulate adoptive cellular immunotherapy. The model will not run in COR due to time being defined as dimensionless.
ABSTRACT: A number of lines of evidence suggest that immunotherapy with the cytokine interleukin-2 (IL-2) may boost the immune system to fight tumors. CD4+ T cells, the cells that orchestrate the immune response, use these cytokines as signaling mechanisms for immune-response stimulation as well as lymphocyte stimulation, growth, and differentiation. Because tumor cells begin as 'self', the immune system may not respond in an effective way to eradicate them. Adoptive cellular immunotherapy can potentially restore or enhance these effects. We illustrate through mathematical modeling the dynamics between tumor cells, immune-effector cells, and IL-2. These efforts are able to explain both short tumor oscillations in tumor sizes as well as long-term tumor relapse. We then explore the effects of adoptive cellular immunotherapy on the model and describe under what circumstances the tumor can be eliminated.
The original paper reference is cited below:
Modeling immunotherapy of the tumor-immune interaction, Denise Kirschner and John Carl Panetta, 1998, Journal of Mathematical Biology, 37, 235-252. PubMed ID: 9785481